L-histidine degradation into L-glutamate in Bacillus cereus (strain AH820)

Class: Amino-acid degradation

Sub-pathway: N-formimidoyl-L-glutamate from L-histidine
Step 1 of 3: Histidine ammonia-lyase, gene hutH (BCAH820_3662), UniProt B7JI80, EC 4.3.1.3
  L-histidine = trans-urocanate + NH4(+) [RHEA:21232]
  Location: Cytoplasm
  Evidence for the pathway: by sequence model
Step 2 of 3: Urocanate hydratase, gene hutU (BCAH820_3661), UniProt B7JI79, EC 4.2.1.49
  4-imidazolone-5-propanoate = trans-urocanate + H2O [RHEA:13101]
  Cofactors: NAD(+)
  Location: Cytoplasm
  Evidence for the pathway: by sequence model
Step 3 of 3: Imidazolonepropionase, gene hutI (BCAH820_3660), UniProt B7JI78, EC 3.5.2.7
  4-imidazolone-5-propanoate + H2O = N-formimidoyl-L-glutamate [RHEA:23660]
  Cofactors: Zn(2+), Fe(3+)
  Location: Cytoplasm
  Evidence for the pathway: by sequence model
